MNXR150864: 2-amino-5-chlorophenol 1,6-dioxygenase

Reaction: H(+) + (2Z,4Z)-2-amino-5-chloro-6-oxohexa-2,4-dienoate = O2 + 2-amino-5-chlorophenol
Mass and charge balanced.
Compounds:
- H(+) (MNXM1; mnx:PROTON), H, charge 1, SMILES [H+]
- (2Z,4Z)-2-amino-5-chloro-6-oxohexa-2,4-dienoate (MNXM818371; metacycM:CPD-19778), C6H5ClNO3, charge -1, SMILES N/C(=C\C=C(/Cl)C=O)C(=O)[O-]
- O2 (MNXM735438; chebi:15379), O2, charge 0, SMILES O=O
- 2-amino-5-chlorophenol (MNXM9792; chebi:75051), C6H6ClNO, charge 0, SMILES NC1=CC=C(Cl)C=C1O
EC numbers: 1.13.11.76 (2-amino-5-chlorophenol 1,6-dioxygenase)

The same reaction in each source database:
- MetaCyc RXN-8836: 2-amino-5-chlorophenol + dioxygen => (2Z,4Z)-2-amino-5-chloro-6-oxohexa-2,4-dienoate + H+
- ModelSEED rxn40552: O2 + 2-amino-5-chlorophenol = (2Z,4Z)-2-amino-5-chloro-6-oxohexa-2,4-dienoate
